Ortholog: violaxanthin de-epoxidase
KEGG ortholog K09839
Symbol: VDE, NPQ1
EC: 1.23.5.1

Reactions catalysed:
* Violaxanthin + Ascorbate <=> Antheraxanthin + Dehydroascorbate + H2O (R07178)
* Antheraxanthin + Ascorbate <=> Zeaxanthin + Dehydroascorbate + H2O (R07179)
* Violaxanthin + 2 Ascorbate <=> Zeaxanthin + 2 Dehydroascorbate + 2 H2O (R10055)

Pathways:
* Carotenoid biosynthesis (map00906)
* Metabolic pathways (map01100)
* Biosynthesis of secondary metabolites (map01110)

Modules:
* Xanthophyll cycle (M01046)

Functional classification:
* Enzymes > 1. Oxidoreductases > 1.23  Reducing C-O-C group as acceptor > 1.23.5  With a quinone or similar compound as acceptor > 1.23.5.1  violaxanthin de-epoxidase

Genes in model organisms:
* Arabidopsis thaliana (thale cress): NPQ1
* Oryza sativa japonica (Japanese rice): 4335625

Cross-references:
* GO: 0046422

References:
* Bugos RC et al. Xanthophyll cycle enzymes are members of the lipocalin family, the first identified from plants. J Biol Chem 273:15321-4 (1998) PMID:9624110
